A drug

[Properties]
* Formula: C6H9N3O2
* Exact mass: 155.0695
* Mol weight: 155.15

[Efficacy]
* Pharmaceutic aid (buffering agent, stabilizing)

The drug described above: Histidine (USP/INN)
KEGG drug D00032
Also called: L-Histidine (JP19)

[Classification]
* Risk category of Japanese OTC drugs > Third-class OTC drugs > Inorganic and organic chemicals > L-Histidine
* Drugs listed in the Japanese Pharmacopoeia > Chemicals

[Comment]
* Precursor of Histamine
* essential amino acid
* Same as: C00135

[Cross-references]
* CAS: 71-00-1
* PubChem: 7847100
* ChEBI: 15971
* PDB-CCD: HIS[PDBj]
* LigandBox: D00032
* NIKKAJI: J4.881J
